NMD: a multifaceted response to premature translational termination
NMD: a multifaceted response to premature translational termination. Stephanie Kervestin, et al. Nat Rev Mol Cell Biol. ;13(11):700-712. PMC3970730, F5

The nuclear biogenesis (upper left) and cytoplasmic translation and decay (center) of normal cellular mRNAs are depicted. Degradation of these mRNAs is initiated by exonucleolytic shortening of the poly(A) tail, catalyzed by the Ccr4:Caf1 and Pan2:Pan3 complexes,,- (complexes not shown), or by endonucleolytic cleavage. Subsequent to poly(A) shortening, mRNAs are usually degraded by the decapping-dependent 5’ to 3’ pathway or by the 3′ to 5′ exosome-dependent pathway. The latter pathways are also utilized to eliminate the 5’ and 3’ mRNA fragments resulting from endonucleolytic cleavage. Nonsense-containing mRNAs recruit the Upf factors (or the Upf and Smg factors) to the prematurely terminating ribosome, resulting in interactions that promote accelerated entry of the mRNA into the poly(A)-shortening or decapping pathways, or lead to endonucleolytic cleavage. Products of endonucleolytic are then degraded by the standard 5’ to 3’ and 3’ to 5’ pathways. Some steps of the 5’ to 3’ pathway, including translational repression, may take place in cytoplasmic P-bodies (GW-bodies in mammalian and Drosophila cells; not shown), sites where the Dcp1/Dcp2 decapping enzyme, the Xrn1 5’-3’ exonuclease, and the Pat1, Dhh1, and Lsm1–7 decapping activators can accumulate,. Evidence showing that decapped decay intermediates can be polyribosome-associated suggests that assembly of these structures is not essential for mRNA decay, at least in yeast. Moreover, in both yeast and metazoan cells, disruption of P bodies by depletion of core P body components failed to alter decay phenotypes for several different mRNAs,,.

Possible Drosophila melanogaster genes, matched automatically to the figure's text: CAP, upt, Dcp-1, DCP1, Decay
